Possible Homo sapiens genes, matched automatically to the figure's text: STAT3, TNF, BAX, GSK3B, APC

Caption: Beneficial role of curcumin in cancer. (1) Curcumin reduces oxidative stress; (2) Curcumin reduces chronic inflammation; (3) Curcumin inhibits Akt pathway activity; (4) Curcumin downregulates WNT pathway and its target genes, inhibits Bcl-2 and activates GSK-3beta; (5) Curcumin inhibits NF-ϰB and COX-2
Paper: Curcumin: a therapeutic strategy in cancers by inhibiting the canonical WNT/β-catenin pathway. Alexandre Vallée, et al. J Exp Clin Cancer Res. 2019;38:323. PMC6647277, F6
Pathway figure: Beneficial role of curcumin in cancer
